Fatty acid beta-oxidation in Pseudomonas putida (strain W619)

Class: Lipid metabolism

Member: Fatty acid oxidation complex subunit alpha, gene fadB (PputW619_1652), UniProt B1J5A5, EC 4.2.1.17, 5.1.2.3, 5.3.3.8, 1.1.1.35
  a (3S)-3-hydroxyacyl-CoA + NAD(+) = a 3-oxoacyl-CoA + NADH + H(+) [RHEA:22432]
  a (3S)-3-hydroxyacyl-CoA = a (2E)-enoyl-CoA + H2O [RHEA:16105]
  a 4-saturated-(3S)-3-hydroxyacyl-CoA = a (3E)-enoyl-CoA + H2O [RHEA:20724]
  (3S)-3-hydroxybutanoyl-CoA = (3R)-3-hydroxybutanoyl-CoA [RHEA:21760]
  a (3Z)-enoyl-CoA = a 4-saturated (2E)-enoyl-CoA [RHEA:45900]
  a (3E)-enoyl-CoA = a 4-saturated (2E)-enoyl-CoA [RHEA:45228]
  Evidence for the pathway: by sequence model
